MNXR117028: 23S rRNA (adenine(2503)-C(2))-methyltransferase

Reaction: S-adenosyl-L-homocysteine (MNXM1102167) + 5'-deoxyadenosine (MNXM1103313) + 2 an oxidized [2Fe-2S] ferredoxin (MNXM20146) + a 2-methyladenine37 in tRNA (MNXM728420) + L-methionine (MNXM738804) = 2 S-adenosyl-L-methionine (MNXM1363767) + 2 a reduced [2Fe-2S] ferredoxin (MNXM21524) + adenine2503 in 23S rRNA (MNXM9906)
Mass and charge balanced.
EC numbers: 2.1.1.192 (23S rRNA (adenine(2503)-C(2))-methyltransferase)

The same reaction in each source database:
- MetaCyc RXN-11586: 2 S-adenosyl-L-methionine + adenine2503 in 23S rRNA + 2 a reduced [2Fe-2S] ferredoxin => S-adenosyl-L-homocysteine + L-methionine + 5'-deoxyadenosine + a 2-methyladenine2503 in 23S rRNA + 2 an oxidized [2Fe-2S] ferredoxin
